Organism: Homo sapiens
Source: miRTarBase
Content: experimentally tested microRNA to target interactions; genes are those of the organism named

Weak evidence from HITS-CLIP, PMID 19536157 (13):
- VTA1 (vesicle trafficking 1)
- PHF7 (PHD finger protein 7)
- COL14A1 (collagen type XIV alpha 1 chain)
- MAFK (MAF bZIP transcription factor K)
- ASCL2 (achaete-scute family bHLH transcription factor 2)
- KIFC3 (kinesin family member C3)
- MSR1 (macrophage scavenger receptor 1)
- MARK4 (microtubule affinity regulating kinase 4)
- AJAP1 (adherens junctions associated protein 1)
- MFRP (membrane frizzled-related protein)
- ZNF321P (zinc finger protein 321, pseudogene)
- ZBTB7B (zinc finger and BTB domain containing 7B)
- TOGARAM2 (TOG array regulator of axonemal microtubules 2)

Weak evidence from HITS-CLIP, PMID 23313552 (11):
EPB41L1, GET4, GPR137B, KIAA1958, LDHD, LPCAT1, NCKAP1, NOL9, PTBP1, RBM41, ZBTB25

Weak evidence from HITS-CLIP, PMID 23706177 (2):
- SHH (sonic hedgehog signaling molecule)
- SZT2 (SZT2 subunit of KICSTOR complex)

Weak evidence from HITS-CLIP, PMID 23824327 (18):
DAAM2, NLRP12, CYP20A1, PIAS4, ASB16, FOXK1, C1D, HIP1, IRGQ, NAT16, TMPPE, SSBP2, XRRA1, H2AC18, OSTF1, ANGEL2, ZNF573, SZRD1

Weak evidence from HITS-CLIP, PMID 24906430 (3):
- ZNF543 (zinc finger protein 543)
- LANCL3 (LanC like family member 3)
- LINC03040 (long independently transcribed non-coding RNA 3040)

Weak evidence from HITS-CLIP, PMID 28735896 (1):
TSPAN9

Weak evidence from PAR-CLIP, PMID 20371350 (3):
PHF21B, CACNG8, TOP6BL

Weak evidence from PAR-CLIP, PMID 21572407 (1):
GIGYF1

Weak evidence from PAR-CLIP, PMID 22012620 (11):
MARCHF4, ZBTB46, ZNF385A, NHLRC4, SKIDA1, PCYT2, SLC35F6, PRXL2A, LINC02875, DDTL, FOXH1

Weak evidence from PAR-CLIP, PMID 22291592 (2):
- INSR (insulin receptor)
- KCNC3 (potassium voltage-gated channel subfamily C member 3)

Weak evidence from PAR-CLIP, PMID 23446348 (1):
- PHLDA3 (pleckstrin homology like domain family A member 3)

Weak evidence from PAR-CLIP, PMID 23592263 (2):
- LRFN1 (leucine rich repeat and fibronectin type III domain containing 1)
- NSMCE1 (NSE1 component of SMC5/6 complex)

Weak evidence from PAR-CLIP, PMID 24398324 (5):
SLC2A4RG, EPAS1, CBARP, NAPEPLD, REXO1

Weak evidence from PAR-CLIP, PMID 26701625 (4):
NCOR2, PITPNM3, TSNARE1, UBE2I

Weak evidence from PAR-CLIP, PMID 27292025 (1):
- LEMD2 (LEM domain nuclear envelope protein 2)

microRNA: hsa-miR-7108-3p
